# PPP4C-PPP4R1 protein phosphatase 4 complex
Organism: Bos taurus
Complex Portal accession: CPX-1841
Also called: PPP4C-PPP4R1 PP4 complex

PP2A-type phosphatase implicated in a variety of critical biological processes including regulation of histone deacetylase 3 activity and microtubule growth at the centrosome via dephosphorylation of NDEL1.

Gene Ontology: phosphoprotein phosphatase activity (GO:0004721); protein phosphatase 4 complex (GO:0030289)

Components:
- PPP4C (Serine/threonine-protein phosphatase 4 catalytic subunit, UniProt A6H772)
- PPP4R1 (UniProt F1MRS1)

EC: 3.1.3.16
Rhea reactions: RHEA:20629, RHEA:47004
Evidence: physical interaction evidence used in manual assertion (ECO:0000353); intact:EBI-2638556
References: PMID 10026142